Candidate Homo sapiens genes, from OCR of the figure and alias matching: BRCA1, BARD1, RAD51, XRCC4

Caption: A simplified model for NHEJ and HR. When a DNA double-strand break (DSB) occurs during G1, it is repaired via NHEJ (right). This process involves the following steps: (1) the Ku70/80 heterodimer detects and binds to the DSB; (2) Ku70/80 bound to the DSB recruits DNA-PKcs; (3) DNA-PKcs undergoes autophosphorylation, favoring the processing of DNA ends by Artemis; and (4) the XRCC4/DNA ligase IV complex ligates the processed DNA ends. Additional details regarding NHEJ can be found in refs (–). In contrast, when a DSB occurs during the S and G2 phases of the cell cycle, repair occurs preferentially via the HR pathway (left), which involves the following steps: (1) PARP1 binds to the DSB () and competes with Ku binding to DNA ends (); (2) the MRN complex is recruited () to the DSB (together with CtIP and BRCA1/BARD1) and mediates the initial stages of DSB resection; (3) extensive end resection is catalyzed by EXO1 and DNA2/BLM (, ), resulting in long stretches of ssDNA; (4) this ssDNA is coated by RPA; (5) the BRCA2/PALB2/BRCA1 complex facilitates replacement of RPA with Rad51 (, ); (6) RAD51 filaments induce strand invasion into homologous DNA sequences; (7) DNA polymerization occurs using the sister chromatid as a template; and (8) resolution of the resulting complexes produces an exact copy of the template where the DSB was generated. Additional details of the HR process can be found in Refs. (, , ).
Paper: The Elephant and the Blind Men: Making Sense of PARP Inhibitors in Homologous Recombination Deficient Tumor Cells. Silvana B. De Lorenzo, et al. Front Oncol. 2013;3:228. PMC3769628, F1
Pathway figure: Simplified model for NHEJ and HR
